Organism: Mus musculus

Ligands in cell-cell communication lists:
Wnt7b (Protein Wnt-7b): listed by Baccin 2020, Cain 2020, CellTalkDB, ConnectomeDB2025, NicheNet v1, OmniPath ligrecextra, Skelly 2018; stimulation; secreted ligand; curators' verdict: not expressed; PMID 15923619, 29844390
Myoc (Myocilin): listed by Baccin 2020, Cain 2020, ConnectomeDB2025, LIANA mouse consensus, OmniPath ligrecextra, Skelly 2018; inferred from the human pair; ecm ligand; curators' verdict: not expressed; PMID 19188438
Wnt7a (Protein Wnt-7a): listed by Baccin 2020, Cain 2020, ConnectomeDB2025, NicheNet v1, OmniPath ligrecextra, Skelly 2018; inferred from the human pair; predicted; stimulation; Cytokine; secreted ligand; curators' verdict: not expressed; PMID 18567805, 12857724
Wnt11 (Protein Wnt-11): listed by CellChatDB v2, ConnectomeDB2025, LIANA mouse consensus, OmniPath ligrecextra; ncWNT signalling; secreted signaling; KEGG: mmu04310; inferred from the human pair; stimulation; PMID 29717114
Wnt5a (Protein Wnt-5a): listed by CellChatDB v2, LIANA mouse consensus, OmniPath ligrecextra; ncWNT signalling; secreted signaling; KEGG: mmu04310; stimulation
Wnt1 (Proto-oncogene Wnt-1): listed by CellTalkDB, ConnectomeDB2025; inferred from the human pair; PMID 24599775
Wnt10a (Protein Wnt-10a): listed by CellTalkDB, ConnectomeDB2025; PMID 29844390
Wnt3a (Protein Wnt-3a): listed by ConnectomeDB2025, NicheNet v1; inferred from the human pair; predicted; PMID 24599775, 28733458
Wnt5b (Protein Wnt-5b): listed by CellChatDB v2, OmniPath ligrecextra; ncWNT signalling; secreted signaling; KEGG: mmu04310; stimulation
Ror1 (Inactive tyrosine-protein kinase transmembrane receptor ROR1): listed by OmniPath ligrecextra; stimulation
Ror2 (Tyrosine-protein kinase transmembrane receptor ROR2): listed by OmniPath ligrecextra; stimulation
Ryk (Inactive tyrosine-protein kinase RYK): listed by OmniPath ligrecextra; stimulation
Wnt3 (Proto-oncogene Wnt-3): listed by ConnectomeDB2025; inferred from the human pair; PMID 28733458
Wnt4 (Protein Wnt-4): listed by CellTalkDB; PMID 24269653
Wnt8b (Protein Wnt-8b): listed by CellTalkDB; PMID 15923619
Wnt9a (Protein Wnt-9a): listed by ConnectomeDB2025; inferred from the human pair; PMID 28733458
Wnt9b (Protein Wnt-9b): listed by ConnectomeDB2025; inferred from the human pair; PMID 28733458

Receptor: Fzd10
Protein name: Frizzled-10